Reaction: GMP = GDP-alpha-D-mannose
Not balanced or not checked.
Compounds:
- GMP (MNXM1101285; chebi:58115), C10H12N5O8P, charge -2, SMILES NC1=NC2=C(N=CN2[C@@H]2O[C@H](COP(=O)([O-])[O-])[C@@H](O)[C@H]2O)C(=O)N1
- GDP-alpha-D-mannose (MNXM1104188; chebi:57527), C16H23N5O16P2, charge -2, SMILES NC1=NC2=C(N=CN2[C@@H]2O[C@H](COP(=O)([O-])OP(=O)([O-])O[C@H]3O[C@H](CO)[C@@H](O)[C@H](O)[C@@H]3O)[C@@H](O)[C@H]2O)C(=O)N1

The same reaction in each source database:
- ModelSEED: GDP-mannose = GMP

Names: GDP-mannose:phosphomannan mannose phosphotransferase; 2.7.8.9-RXN.c; GDPmannose:phosphomannan mannosephosphotransferase; phosphomannan mannosephosphotransferase
EC numbers: 2.7.8.9 (phosphomannan mannosephosphotransferase)
Source identifiers: ModelSEED rxn06533
MetaNetX MNXR135279
